Organism: Lactobacillus sakei subsp. sakei 23K
Source: RegPrecise 3
Regulator type: RNA regulatory element
Size: 1 genes in 1 operons
Method: comparative genomics reconstruction; positions are relative to the first gene's start codon

Regulated operons:
Operon thrS
  Element: GAGTCAATCAACGAT... at -278 (score 63)
  thrS (LSA1400): Threonyl-tRNA synthetase (EC 6.1.1.3)

Regulon: T-box(Thr) regulon
Biological process: Amino acid metabolism
Effector: Thr-tRNA
Regulator family: RF00230
Regulog: T-box(Thr) - Lactobacillaceae
